ACP6 (acid phosphatase 6, lysophosphatidic)
Signalling relations curated in SPIKE. Organism: Homo sapiens.

Interacts with: DHCR7 (IP) [PMID 17353931]; EEF1A1 (Y2H) [PMID 16169070]; ERH (IP) [PMID 17353931]; GNG7 (IP) [PMID 16169070]; SLC35F6 (Y2H) [PMID 16169070]; RSU1 (IP) [PMID 17353931]; RGS10 (IP) [PMID 17353931]; LIMS1 (IP) [PMID 17353931]; ILK (Y2H) [PMID 17145710, 17353931]; DHX36 (IP) [PMID 17353931]